Reaction: UDP (MNXM1102128) + 1'-OH-midazolam-glucuronide (MNXM744407) = UDP-alpha-D-glucuronate (MNXM1104890) + 1-hydroxymidazolam (MNXM152046)
Mass and charge balanced.

The same reaction in each source database:
- BiGG: H+ + UDP C9H11N2O12P2 + 1'-OH-midazolam-glucuronide = UDP-D-glucuronate + 1'-OH-midazolam
- VMH: UDP-D-glucuronate + 1-OH-midazolam => h + UDP + 1-OH-midazolam-glucuronide

Names: Glucuronidation of 1-OH-midazolam in enterocytes

Source identifiers: BiGG 1HMDGLUChr, VMH 1HMDGLUChr
MetaNetX MNXR153835
